Pathway figure: Bioactive Compounds and Cardiac Fibrosis: Current Insight and Future Prospect
Paper: Bioactive Compounds and Cardiac Fibrosis: Current Insight and Future Prospect. Abdul Majid, et al. J Cardiovasc Dev Dis. 2023 Jul;10(7):313. PMC10380727, F2
Automatic matches of the figure's words to Homo sapiens gene names (unchecked): TRPC6, C6, DLK1, CTNNB1, SMAD2, SMAD3

Caption: Signaling axes in cardiac fibrosis. Multiple stimuli have been demonstrated to orchestrate the activation of cardiac fibroblasts triggering the transcription of pro-fibrotic genes and fibrotic response. (1) Cytokines as IL1, IL2, TNFα though the activation of JAK1/STAT pathway; (2) Neurohumoral signaling via AngII binding to its membrane AT1R initiating pro-fibrotic gene transcription through MAPKK/p38 signaling; Ischemia-induced canonical and noncanonical TGFβ/TGFβR signaling via Smad2/3 or TAK1/p38; injury-induced Dlk1 attenuation of TGFβ/TGFβR2 signaling via activation of miR-370. Canonical WNT/β-catenic initiating gene transcription through activation of TCF/LEF signaling. Mechanical stretch, through stretch-sensitive ion channels and TRPC6 activate Ca2+-dependent calcineurin–NFAT signaling pathway to induce myofibroblast gene transcription.
